Transport systems of one family in the Transporter Classification Database (Putative transport proteins).

Uncharacterized protein with 407 aas and 8 TMSs in a 2 + 3 + 2 arrangement.
Example: UP of Lokiarchaeum sp
Protein: KKK40511 - KKK40511.1 hypothetical protein Lokiarch_50470 - Lokiarchaeum sp. GC14_75 - 8 TMS

Uncharacterized protein of 488 aas and 8 TMSs in a 2 + 3 + 2 arrangement.
Example: UP of Thermofilum sp.
Protein: OYT27615.1 - hypothetical protein B6U95_05745 - Thermofilum sp. ex4484_82 - 8 TMS

Uncharacterized protein of 490 aas and 8 or 9 TMSs with either a 4 + 2 + 3 arrangement or a 3 + 2 + 3 arrangement.
Example: UP of Candidatus Heimdallarchaeota
Protein: PWI49140 - PWI49140.1 hypothetical protein CEE45_03090 - Candidatus Heimdallarchaeota archaeon B3-JM-08 - 9 TMS

Name of this entry: The Uncharacterized Archaeal 8 TMS (UAr8) Family (TC 9.B.288).